expression of drosomycin ( Drosophila Toll-like receptor signaling )

Organism: Drosophila melanogaster
Source: INOH (Pathway Commons 12) IEV_0003515

Evidence (PubMed): 14603309, 11812988, 14751763, 15653304

Steps (the source gives no order):

Step 1: Binding
Reaction: drosomycin [chromatin] + DIF dimer [nucleus] → DIF:drosomycin [nucleus]
Where:
  drosomycin = complex of NF-kappaB binding sequence (IGS_0000010) (DNA), coding region (IGS_0000077) (DNA)
  DIF dimer = complex of DIF, DIF
  DIF:drosomycin = complex of DIF dimer, drosomycin
Evidence (PubMed): 11812988, 14751763, 14603309

Step 2: Translation
Template: mRNA (IGS_0000040)
Product: Drosomycin (Drs)
Compartment: cytosol
Evidence (PubMed): 14603309, 12495727, 14751763

Participating genes (2): Dif, Drs
Homo sapiens genes: IGS_0000010, IGS_0000040, IGS_0000077